Nrf2 inhibition leading to vascular disrupting effects through activating apoptosis signal pathway and mitochondrial dysfunction
Adverse outcome pathway 509, AOP-Wiki. Short name: The inhibition of Nrf2 leading to vascular disrupting effects

Abstract:
CVDs are the main cause of morbidity and mortality worldwide, increasing concern has recently brought increased attention to studies on vascular toxicity. Here, we propose putative Adverse Outcome Pathways (AOPs) of vascular disrupting effects that focuses on identifying data gaps in the mechanisms of vascular toxicity. And, the molecular initiating event (MIE) was nuclear factor (erythroid-derived 2)-like 2 (Nrf2) inhibition and the AO was vascular disrupting effects, downstream key events (KE) include oxidative stress, Activation, apoptosis signal pathway, Mitochondrial dysfunction, Vascular endothelial dysfunction and Angiogenesis dysfunction. There are many studies on toxicity mechanisms and, the evidence concerning the relationship between KEs is sufficient. The AOP framework is suitable for integrating existing data from various literature sources and identifying data gaps in vascular toxicity mechanisms.

Events in order:
1. Molecular initiating event: NFE2/Nrf2 repression [molecular level]
2. Key event: Increase, Oxidative Stress [molecular level]
3. Key event: Increase, Mitochondrial dysfunction [cellular level]
4. Key event: Increase, Apoptosis [cellular level]
5. Key event: increased，Vascular endothelial dysfunction [tissue level]
6. Key event: Angiogenesis dysfunction [organ level]
7. Adverse outcome: Increase, Vascular disrupting effects [individual level]

Causal links:
- NFE2/Nrf2 repression leads to Increase, Oxidative Stress (adjacent, evidence high, quantitative understanding high)
- Increase, Oxidative Stress leads to Increase, Apoptosis (adjacent, evidence high, quantitative understanding high)
- Increase, Oxidative Stress leads to Increase, Mitochondrial dysfunction (adjacent, evidence high, quantitative understanding high)
- Increase, Mitochondrial dysfunction leads to Increase, Apoptosis (adjacent, evidence high, quantitative understanding high)
- Increase, Mitochondrial dysfunction leads to increased，Vascular endothelial dysfunction (adjacent, evidence high, quantitative understanding high)
- Increase, Apoptosis leads to increased，Vascular endothelial dysfunction (adjacent, evidence high, quantitative understanding high)
- increased，Vascular endothelial dysfunction leads to Angiogenesis dysfunction (adjacent, evidence high, quantitative understanding high)
- Angiogenesis dysfunction leads to Increase, Vascular disrupting effects (adjacent, evidence high, quantitative understanding high)

Background:
This AOP focuses on the vascular disrupting effect via inhibiting the Nrf2-signaling pathway. The abnormal expression of Nrf2 plays an important role in the vasculogenesis and angiogenesis. The postulated molecular initiating event (MIE) for this AOP, may be invoked by effects on the inhibition of Nrf2. Downstream key events (KE) include oxidative stress, Activation, apoptosis signal pathway, Mitochondrial dysfunction, Vascular endothelial dysfunction. KE relationships (KERs) leading to Angiogenesis dysfunction. The severity of adverse outcomes (vascular disrupting effects) would ultimately vary by anatomical region, organ system, and physiological state when an MIE is invoked. Furthermore, to better elucidate the AOP of vascular disrupting effect, the established AOPs are included.

Overall assessment:
The biological plausibility of KERs is strong due to the available mechanistic evidence present in studies from a wide variety of taxa. The postulated molecular initiating event (MIE) for this AOP may be invoked by effects on the inhibition of Nrf2. Downstream key events (KE) include oxidative stress,Activation, apoptosis signal pathway,Mitochondrial dysfunction, Vascular endothelial dysfunction. KE relationships (KERs) lead to Angiogenesis dysfunction, which is consistent with established biological understanding. Support for the essentiality of the key events can be obtained from a wide diversity of taxonomic groups, with lab rats, mice, cell lines, and zebrafish. Wei et al provided some evidence, such as antagonism, knock-outs, or knock-ins to probe the necessity of MIE and KE. Furthermore, the AOP can be anticipated based on broader chemical-specific knowledge. However, more studies need to explore dose concordance, incidence concordance, and temporal concordance.

Domain of applicability:
- Life Stage Applicability
The AOPs are not life stage specific
- Taxonomic Applicability
Term | Scientific Term | Evidence | Links
Human | Homo sapiens | Low | https://www.ncbi.nlm.nih.gov/Taxonomy/Browser/wwwtax.cgi?mode=Info&id=9606
Mouse | Mus musculus | High | https://www.ncbi.nlm.nih.gov/Taxonomy/Browser/wwwtax.cgi?mode=Info&id=10090
Zebrafish | Danio rerio | High | https://www.ncbi.nlm.nih.gov/Taxonomy/Browser/wwwtax.cgi?mode=Info&id=7955
- Sex Applicability
Mixed

Essentiality of the key events:
The biological plausibility of KERs is strong due to the available mechanistic evidence present in studies from a wide variety of taxa. The postulated AOP may be invoked by effects on the inhibition of Nrf2. Downstream key events (KEs) include oxidative stress, activation, apoptosis signal pathway, mitochondrial dysfunction, vascular endothelial dysfunction. KE relationships (KERs) leading to angiogenesis dysfunction, which is consistent with established biological understanding. Support for the essentiality of the key events can be obtained from a wide diversity of taxonomic groups, with lab rats, mice, cell lines, and zebrafish. Wei et al provided some evidence such as antagonism, knock-outs, or knock-ins to probe the necessity of MIE and KEs. Furthermore, the AOP can be anticipated based on broader chemical-specific knowledge. However, more studies are needed to explore the dose concordance, incidence concordance, and temporal concordance.

Weight of evidence:
The QWOE approach is an analytical method that utilizes causality criteria to assess the evidence-supported postulated AOP[4]. Firstly, the hypothesis of action was presented and the quantitative evaluation of evidence ranging from no evidence (0) to strong for each category (3, strong and −3, strong counter) utilizing the evolved MIEs, KEs, and KERs. Subsequently, a ranked importance-based numerical weight was assigned to Bradford Hill causal considerations, and the composite score and confidence score for MIEs, KEs, and entire AOP were evaluated.
| | | | | | |
| Assigned weight | Qualitative rating | | | | |
| | MIE | KE1 | KE2 | KE3 | KE4 | KE5
Biological plausibility | Some in vivo and in vitro evidence suggest that the chemicals can cause the vascular toxicity
Essentiality empirical support | 0.4 | 1 | 1 | 1 | 1 | 1 | 1
Dose and incidence concordance | 0.2 | 3 | 3 | 3 | 3 | 3 | 3
Empirical support temporal concordance | 0.2 | 3 | 3 | 3 | 3 | 3 | 3
Consistency across test systems | 0.1 | 3 | 3 | 3 | 3 | 3 | 3
Analogy mutiple studies support KE and KER | 0.1 | 3 | 3 | 3 | 3 | 3 | 3
Score | 1 | 2.2 | 2.2 | 2.2 | 2.2 | 2.2 | 2.2
AOP Score | 0.88 | | | | | |

Known modulating factors:
Modulating Factor (MF) | Influence or Outcome | KER(s) involved
| |

Quantitative considerations:
Optional field to provide quantitative weight of evidence descriptors.

References:
[1] ELLIS-HUTCHINGS R G, SETTIVARI R S, MCCOY A T, et al. Embryonic vascular disruption adverse outcomes: Linking high throughput signaling signatures with functional consequences [J]. Reproductive toxicology (Elmsford, NY), 2017, 70: 82-96.
[2] KLEINSTREUER N C, JUDSON R S, REIF D M, et al. Environmental impact on vascular development predicted by high-throughput screening [J]. Environ Health Perspect, 2011, 119(11): 1596-603.
[3] LIND L, ARAUJO J A, BARCHOWSKY A, et al. Key Characteristics of Cardiovascular Toxicants [J]. Environ Health Perspect, 2021, 129(9): 95001.
[4] BECKER R A, DELLARCO V, SEED J, et al. Quantitative weight of evidence to assess confidence in potential modes of action [J]. Regulatory toxicology and pharmacology : RTP, 2017, 86: 205-20.
[5] HE F, RU X, WEN T. NRF2, a Transcription Factor for Stress Response and Beyond [J]. International journal of molecular sciences, 2020, 21(13).
[6] KIM Y W, BYZOVA T V. Oxidative stress in angiogenesis and vascular disease [J]. Blood, 2014, 123(5): 625-31.
[7] KIRKMAN D L, ROBINSON A T, ROSSMAN M J, et al. Mitochondrial contributions to vascular endothelial dysfunction, arterial stiffness, and cardiovascular diseases [J]. American journal of physiology Heart and circulatory physiology, 2021, 320(5): H2080-h100.
[8] DEANFIELD J E, HALCOX J P, RABELINK T J. Endothelial function and dysfunction: testing and clinical relevance [J]. Circulation, 2007, 115(10): 1285-95.
[9] GODO S, SHIMOKAWA H. Endothelial Functions [J]. Arteriosclerosis, thrombosis, and vascular biology, 2017, 37(9): e108-e14.
[10] INCALZA M A, D'ORIA R, NATALICCHIO A, et al. Oxidative stress and reactive oxygen species in endothelial dysfunction associated with cardiovascular and metabolic diseases [J]. Vascul Pharmacol, 2018, 100: 1-19.
[11] WEI Y, GONG J, XU Z, et al. Nrf2 promotes reparative angiogenesis through regulation of NADPH oxidase-2 in oxygen-induced retinopathy [J]. Free radical biology & medicine, 2016, 99: 234-43.
[12] REDZA-DUTORDOIR M, AVERILL-BATES D A. Activation of apoptosis signalling pathways by reactive oxygen species [J]. Biochimica et biophysica acta, 2016, 1863(12): 2977-92.
[13] FERRI K F, KROEMER G. Organelle-specific initiation of cell death pathways [J]. Nature cell biology, 2001, 3(11): E255-63.
[14] JIN Z, EL-DEIRY W S. Overview of cell death signaling pathways [J]. Cancer biology & therapy, 2005, 4(2): 139-63.
[15] ZHONG X, QIU J, KANG J, et al. Exposure to tris(1,3-dichloro-2-propyl) phosphate (TDCPP) induces vascular toxicity through Nrf2-VEGF pathway in zebrafish and human umbilical vein endothelial cells [J]. Environmental pollution (Barking, Essex : 1987), 2019, 247: 293-301.
[16] WEI Y, GONG J, XU Z, et al. Nrf2 in ischemic neurons promotes retinal vascular regeneration through regulation of semaphorin 6A [J]. Proceedings of the National Academy of Sciences of the United States of America, 2015, 112(50): E6927-36.
[17] WEI Y, GONG J, THIMMULAPPA R K, et al. Nrf2 acts cell-autonomously in endothelium to regulate tip cell formation and vascular branching [J]. Proceedings of the National Academy of Sciences of the United States of America, 2013, 110(41): E3910-8.
[18] XU Z, WEI Y, GONG J, et al. NRF2 plays a protective role in diabetic retinopathy in mice [J]. Diabetologia, 2014, 57(1): 204-13.
[19] WEI Y, GONG J, YOSHIDA T, et al. Nrf2 has a protective role against neuronal and capillary degeneration in retinal ischemia-reperfusion injury [J]. Free radical biology & medicine, 2011, 51(1): 216-24.
[20] CIMINO F, SPECIALE A, ANWAR S, et al. Anthocyanins protect human endothelial cells from mild hyperoxia damage through modulation of Nrf2 pathway [J]. Genes & nutrition, 2013, 8(4): 391-9.
[21] CHEN B, LU Y, CHEN Y, et al. The role of Nrf2 in oxidative stress-induced endothelial injuries [J]. The Journal of endocrinology, 2015, 225(3): R83-99.
[22] ISHIKADO A, SONO Y, MATSUMOTO M, et al. Willow bark extract increases antioxidant enzymes and reduces oxidative stress through activation of Nrf2 in vascular endothelial cells and Caenorhabditis elegans [J]. Free radical biology & medicine, 2013, 65: 1506-15.
[23] ORRENIUS S, GOGVADZE V, ZHIVOTOVSKY B. Calcium and mitochondria in the regulation of cell death [J]. Biochemical and biophysical research communications, 2015, 460(1): 72-81.
[24] ZHONG X, YU Y, WANG C, et al. Hippocampal proteomic analysis reveals the disturbance of synaptogenesis and neurotransmission induced by developmental exposure to organophosphate flame retardant triphenyl phosphate [J]. J Hazard Mater, 2021, 404(Pt B): 124111.
[25] ZHONG X, WU J, KE W, et al. Neonatal exposure to organophosphorus flame retardant TDCPP elicits neurotoxicity in mouse hippocampus via microglia-mediated inflammation in vivo and in vitro [J]. Archives of toxicology, 2020, 94(2): 541-52.
[26] TARANTINI S, VALCARCEL-ARES M N, YABLUCHANSKIY A, et al. Nrf2 Deficiency Exacerbates Obesity-Induced Oxidative Stress, Neurovascular Dysfunction, Blood-Brain Barrier Disruption, Neuroinflammation, Amyloidogenic Gene Expression, and Cognitive Decline in Mice, Mimicking the Aging Phenotype [J]. The journals of gerontology Series A, Biological sciences and medical sciences, 2018, 73(7): 853-63.
[27] ZHENG S, WANG Y, GUO W, et al. FOXO6 transcription inhibition of CTRP3 promotes OGD/R-triggered cardiac microvascular endothelial barrier disruption via SIRT1/Nrf2 signaling [J]. Folia morphologica, 2023.
[28] WANG D P, KANG K, SUN J, et al. URB597 and Andrographolide Improve Brain Microvascular Endothelial Cell Permeability and Apoptosis by Reducing Oxidative Stress and Inflammation Associated with Activation of Nrf2 Signaling in Oxygen-Glucose Deprivation [J]. Oxidative medicine and cellular longevity, 2022, 2022: 4139330.
[29] ZHANG Q, LIU J, DUAN H, et al. Activation of Nrf2/HO-1 signaling: An important molecular mechanism of herbal medicine in the treatment of atherosclerosis via the protection of vascular endothelial cells from oxidative stress [J]. Journal of advanced research, 2021, 34: 43-63.
[30] ZHANG H, YUAN B, HUANG H, et al. Gastrodin induced HO-1 and Nrf2 up-regulation to alleviate H2O2-induced oxidative stress in mouse liver sinusoidal endothelial cells through p38 MAPK phosphorylation [J]. Brazilian journal of medical and biological research = Revista brasileira de pesquisas medicas e biologicas, 2018, 51(10): e7439.
[31] ZHANG C, KONG X, MA D. miR-141-3p inhibits vascular smooth muscle cell proliferation and migration via regulating Keap1/Nrf2/HO-1 pathway [J]. IUBMB life, 2020, 72(10): 2167-79.
[32] YANG K, SONG H, YIN D. PDSS2 Inhibits the Ferroptosis of Vascular Endothelial Cells in Atherosclerosis by Activating Nrf2 [J]. Journal of cardiovascular pharmacology, 2021, 77(6): 767-76.
[33] SHA W, ZHAO B, WEI H, et al. Astragalus polysaccharide ameliorates vascular endothelial dysfunction by stimulating macrophage M2 polarization via potentiating Nrf2/HO-1 signaling pathway [J]. Phytomedicine : international journal of phytotherapy and phytopharmacology, 2023, 112: 154667.
[34] LIU L, WANG R, XU R, et al. Procyanidin B2 ameliorates endothelial dysfunction and impaired angiogenesis via the Nrf2/PPARγ/sFlt-1 axis in preeclampsia [J]. Pharmacological research, 2022, 177: 106127.
[35] LI H, ZHUANG W, XIONG T, et al. Nrf2 deficiency attenuates atherosclerosis by reducing LOX-1-mediated proliferation and migration of vascular smooth muscle cells [J]. Atherosclerosis, 2022, 347: 1-16.
[36] ASHINO T, YAMAMOTO M, YOSHIDA T, et al. Redox-sensitive transcription factor Nrf2 regulates vascular smooth muscle cell migration and neointimal hyperplasia [J]. Arteriosclerosis, thrombosis, and vascular biology, 2013, 33(4): 760-8.
[37] WANG Q, LIU Y, GUO J, et al. Microcystin-LR induces angiodysplasia and vascular dysfunction through promoting cell apoptosis by the mitochondrial signaling pathway [J]. Chemosphere, 2019, 218: 438-48.
[38] CHANDRA J, SAMALI A, ORRENIUS S. Triggering and modulation of apoptosis by oxidative stress [J]. Free radical biology & medicine, 2000, 29(3-4): 323-33.
[39] SINHA K, DAS J, PAL P B, et al. Oxidative stress: the mitochondria-dependent and mitochondria-independent pathways of apoptosis [J]. Archives of toxicology, 2013, 87(7): 1157-80.
[40] WU Y, PAN B, ZHANG Z, et al. Caspase-4/11-Mediated Pulmonary Artery Endothelial Cell Pyroptosis Contributes to Pulmonary Arterial Hypertension [J]. Hypertension (Dallas, Tex : 1979), 2022, 79(3): 536-48.
[41] LAI Y C, PAN K T, CHANG G F, et al. Nitrite-mediated S-nitrosylation of caspase-3 prevents hypoxia-induced endothelial barrier dysfunction [J]. Circulation research, 2011, 109(12): 1375-86.
[42] DIMMELER S, ZEIHER A M. Endothelial cell apoptosis in angiogenesis and vessel regression [J]. Circulation research, 2000, 87(6): 434-9.
[43] SZEWCZYK A, JARMUSZKIEWICZ W, KOZIEL A, et al. Mitochondrial mechanisms of endothelial dysfunction [J]. Pharmacological reports : PR, 2015, 67(4): 704-10.
[44] DIKALOV S, ITANI H, RICHMOND B, et al. Tobacco smoking induces cardiovascular mitochondrial oxidative stress, promotes endothelial dysfunction, and enhances hypertension [J]. American journal of physiology Heart and circulatory physiology, 2019, 316(3): H639-h46.
[45] PENG W, CAI G, XIA Y, et al. Mitochondrial Dysfunction in Atherosclerosis [J]. DNA and cell biology, 2019, 38(7): 597-606.
[46] DAVIDSON S M, DUCHEN M R. Endothelial mitochondria: contributing to vascular function and disease [J]. Circulation research, 2007, 100(8): 1128-41.
[47] UNGVARI Z, TARANTINI S, KISS T, et al. Endothelial dysfunction and angiogenesis impairment in the ageing vasculature [J]. Nature reviews Cardiology, 2018, 15(9): 555-65.
[48] ALEXANDER Y, OSTO E, SCHMIDT-TRUCKSäSS A, et al. Endothelial function in cardiovascular medicine: a consensus paper of the European Society of Cardiology Working Groups on Atherosclerosis and Vascular Biology, Aorta and Peripheral Vascular Diseases, Coronary Pathophysiology and Microcirculation, and Thrombosis [J]. Cardiovascular research, 2021, 117(1): 29-42.